Ortholog: SH2 domain-containing protein 3A
KEGG ortholog K23689
Symbol: SH2D3A

Functional classification:
* KEGG Orthology (KO) > Brite Hierarchies > Protein families: signaling and cellular processes > Domain-containing proteins not elsewhere classified
* Domain-containing proteins not elsewhere classified > Src homology (SH) domain-containing proteins > Other SH2 and SH3-containing proteins

Genes in model organisms:
* Homo sapiens (human): SH2D3A

Cross-references:
* GO: 0005070

References:
* Lu Y et al. NSP1 defines a novel family of adaptor proteins linking integrin and tyrosine kinase receptors to the c-Jun N-terminal kinase/stress-activated protein kinase signaling pathway. J Biol Chem 274:10047-52 (1999) doi:10.1074/jbc.274.15.10047
